tRNA(His)
KEGG compound C01643

## Reactions
  ATP + L-Histidine + tRNA(His) <=> AMP + Diphosphate + L-Histidyl-tRNA(His) (R03655, EC 6.1.1.21)

## Comment
  Generic compound in reaction hierarchy

## Cross-references
  PubChem: 4792
  ChEBI: 29178
